Reaction: Benzoate + CYP53A1 <-> Enzyme-ligand complex (SABIO-RK)

Aspergillus niger: benzoate 4-monooxygenase (EC 1.14.14.92), bphA (A2QTW5). Source: Purification and characterization of benzoate-para-hydroxylase, a cytochrome P450 (CYP53A1), from Aspergillus niger (PMID 11594739).
  - Benzoate + CYP53A1 => Enzyme-ligand complex
  - CYP53A1 + Benzoate => Enzyme-ligand complex